Relations of Homo sapiens HDAC4 in PhosphoSitePlus, through Pathway Commons

HDAC4 has its phosphorylation controlled by CAMK2D [PMID 17179159, 19276368, 23749302]; GSK3B [PMID 18045992, 21118993]; MAP3K7 [PMID 10869435, 10958686, 16980613, 18509061, 20068231, 20363803 and 17 more]; MARK2 [PMID 10869435, 10958686, 16980613, 18509061, 20068231, 20363803 and 22 more]; PRKACA [PMID 20068231, 20363803, 21712546, 21857030, 22865920, 23186163 and 11 more]; PRKCA [PMID 10869435, 10958686, 18509061, 18669648, 19276368, 20068231 and 29 more].